# CsoR regulon

Organism: Arthrobacter sp. FB24
Source: RegPrecise 3
Regulator type: Transcription factor
Regulation mode: repressor
Size: 4 genes in 2 operons
Method: comparative genomics reconstruction; positions are relative to the first gene's start codon

Regulated operons:
Operon csoR-copP-copA
  Site: ATACCCCTTAGGGGTAT at -28 (score 6.4)
  csoR (Arth_4097): Copper resistance transcriptional regulator CsoR, CsoR family
  copP (Arth_4098): Heavy metal transport/detoxification protein
  copA (Arth_4099): Copper-translocating P-type ATPase (EC 3.6.3.4)
Operon copB
  Site: ATACCCCCTGGGGGTAT at -67 (score 6.7)
  copB (Arth_0197): Copper-translocating P-type ATPase (EC 3.6.3.4)

Biological process: Copper resistance
Effector: Copper ion, (Cu+)
Regulator family: CsoR
Regulator locus tag: Arth_4097
Regulog: CsoR - Micrococcineae
